MNXR201843: reaction in the MetaNetX namespace

Reaction: CoA [side 1] + AMP [side 2] = CoA [side 2] + AMP [side 1]
Mass and charge balanced. Transport between compartments.

The same reaction in each source database:
- Rhea 73095: AMP(out) + CoA(in) = AMP(in) + CoA(out)
